MNXR171125: reaction in the MetaNetX namespace

Reaction: trimethylamine + glycolaldehyde + NAD(+) + H2O = NADH + H(+) + O2 + choline
Mass and charge balanced.
Compounds:
- trimethylamine (MNXM1094294; chebi:58389), C3H10N, charge 1, SMILES C[NH+](C)C
- glycolaldehyde (MNXM734590; chebi:17071), C2H4O2, charge 0, SMILES O=CCO
- NAD(+) (MNXM8; chebi:57540), C21H26N7O14P2, charge -1, SMILES NC(=O)C1=CC=C[N+]([C@@H]2O[C@H](COP(=O)([O-])OP(=O)([O-])OC[C@H]3O[C@@H](N4C=NC5=C4N=CN=C5N)[C@H](O)[C@@H]3O)[C@@H](O)[C@H]2O)=C1
- H2O (WATER; mnx:WATER), H2O, charge 0, SMILES [H]O[H]
- NADH (MNXM10; chebi:57945), C21H27N7O14P2, charge -2, SMILES NC(=O)C1=CN([C@@H]2O[C@H](COP(=O)([O-])OP(=O)([O-])OC[C@H]3O[C@@H](N4C=NC5=C4N=CN=C5N)[C@H](O)[C@@H]3O)[C@@H](O)[C@H]2O)C=CC1
- H(+) (MNXM1; mnx:PROTON), H, charge 1, SMILES [H+]
- O2 (MNXM735438; chebi:15379), O2, charge 0, SMILES O=O
- choline (MNXM90; chebi:15354), C5H14NO, charge 1, SMILES C[N+](C)(C)CCO

The same reaction in each source database:
- Rhea 58496: choline + NADH + O2 + H(+) = trimethylamine + glycolaldehyde + NAD(+) + H2O
